Dimethyl Fumarate
Rattus norvegicus, Comparative Toxicogenomics Database, MeSH D000069462

Dimethyl Fumarate results in increased expression of protein:
- Gclc, Gclm, Gsr, Hmox1, Nqo1 (PMID 27277809)

Dimethyl Fumarate results in increased expression of mRNA:
- Hmox1, Nqo1 (PMID 27277809)

Dimethyl Fumarate results in increased activity of protein:
- Nqo1 (PMID 16045903)

Interactions in context:
- Dimethyl Fumarate inhibits the reaction [Carbon Tetrachloride results in increased expression of ACTA2 protein] (PMID 30703375)
- Dimethyl Fumarate inhibits the reaction [[Streptozocin co-treated with Dietary Fats] results in increased expression of AGER protein] (PMID 36999408)
- [Glyburide co-treated with Dimethyl Fumarate] inhibits the reaction [[Streptozocin co-treated with Dietary Fats] results in increased expression of AGER protein] (PMID 36999408)
- Dimethyl Fumarate inhibits the reaction [Matrines results in decreased expression of AIFM2 mRNA] (PMID 38723914)
- Dimethyl Fumarate inhibits the reaction [Matrines results in decreased expression of AIFM2 protein] (PMID 38723914)
- Dimethyl Fumarate inhibits the reaction [Propylthiouracil results in decreased expression of BDNF mRNA] (PMID 35869475)
- Dimethyl Fumarate inhibits the reaction [Propylthiouracil results in decreased expression of BDNF protein] (PMID 35869475)
- Dimethyl Fumarate inhibits the reaction [[Streptozocin co-treated with Dietary Fats] results in increased cleavage of CASP1 protein] (PMID 36999408)
- [Glyburide co-treated with Dimethyl Fumarate] inhibits the reaction [[Streptozocin co-treated with Dietary Fats] results in increased cleavage of CASP1 protein] (PMID 36999408)
- Dimethyl Fumarate inhibits the reaction [[Streptozocin co-treated with Dietary Fats] results in decreased expression of CAT protein] (PMID 36999408)
- [Glyburide co-treated with Dimethyl Fumarate] inhibits the reaction [[Streptozocin co-treated with Dietary Fats] results in decreased expression of CAT protein] (PMID 36999408)
- Dimethyl Fumarate inhibits the reaction [Matrines results in decreased expression of GPX4 mRNA] (PMID 38723914)
- Dimethyl Fumarate inhibits the reaction [Matrines results in decreased expression of GPX4 protein] (PMID 38723914)
- Dimethyl Fumarate inhibits the reaction [sodium aescinate results in decreased expression of GPX4 protein] (PMID 38364601)
- Dimethyl Fumarate inhibits the reaction [[Streptozocin co-treated with Dietary Fats] results in decreased expression of HMOX1 protein] (PMID 36999408)
- [Glyburide co-treated with Dimethyl Fumarate] inhibits the reaction [[Streptozocin co-treated with Dietary Fats] results in decreased expression of HMOX1 protein] (PMID 36999408)
- Dimethyl Fumarate inhibits the reaction [[Streptozocin co-treated with Dietary Fats] results in increased expression of IGF1 protein] (PMID 36999408)
- [Glyburide co-treated with Dimethyl Fumarate] inhibits the reaction [[Streptozocin co-treated with Dietary Fats] results in increased expression of IGF1 protein] (PMID 36999408)
- Dimethyl Fumarate affects the reaction [Matrines affects the localization of NFE2L2 protein] (PMID 38723914)
- Dimethyl Fumarate inhibits the reaction [1,3-dichloro-2-propanol results in decreased expression of NFE2L2 protein] (PMID 36000575)
- Dimethyl Fumarate inhibits the reaction [[Streptozocin co-treated with Dietary Fats] results in decreased expression of NFE2L2 protein] (PMID 36999408)
- [Glyburide co-treated with Dimethyl Fumarate] inhibits the reaction [[Streptozocin co-treated with Dietary Fats] results in decreased expression of NFE2L2 protein] (PMID 36999408)
- Dimethyl Fumarate inhibits the reaction [[Streptozocin co-treated with Dietary Fats] results in increased expression of NFKB1 protein] (PMID 36999408)
- [Glyburide co-treated with Dimethyl Fumarate] inhibits the reaction [[Streptozocin co-treated with Dietary Fats] results in increased expression of NFKB1 protein] (PMID 36999408)
- Dimethyl Fumarate inhibits the reaction [[Streptozocin co-treated with Dietary Fats] results in increased expression of NLRP3 protein] (PMID 36999408)
- [Glyburide co-treated with Dimethyl Fumarate] inhibits the reaction [[Streptozocin co-treated with Dietary Fats] results in increased expression of NLRP3 protein] (PMID 36999408)
- Dimethyl Fumarate inhibits the reaction [1,3-dichloro-2-propanol results in increased expression of RIPK3 protein] (PMID 36000575)
- Dimethyl Fumarate inhibits the reaction [[Streptozocin co-treated with Dietary Fats] results in decreased expression of SOD1 protein] (PMID 36999408)
- [Glyburide co-treated with Dimethyl Fumarate] inhibits the reaction [[Streptozocin co-treated with Dietary Fats] results in decreased expression of SOD1 protein] (PMID 36999408)
- Dimethyl Fumarate inhibits the reaction [Carbon Tetrachloride results in increased expression of TGFB1 protein] (PMID 30703375)

Effects on cell and tissue processes:
- Dimethyl Fumarate inhibits the reaction [1-Methyl-4-phenylpyridinium results in increased cell death], in Dopaminergic Neurons, Cell Line (PMID 27277809)
- Dimethyl Fumarate results in increased cell death, in Dopaminergic Neurons, Cell Line (PMID 27277809)
- zinc protoporphyrin inhibits the reaction [Dimethyl Fumarate inhibits the reaction [1-Methyl-4-phenylpyridinium results in increased cell death]], in Dopaminergic Neurons, Cell Line (PMID 27277809)
- Dimethyl Fumarate inhibits the reaction [[Matrines affects cellular response to oxidative stress] which results in increased abundance of Malondialdehyde], in Heart, Cells, Cultured (PMID 38723914)
- Dimethyl Fumarate inhibits the reaction [[Streptozocin co-treated with Dietary Fats] affects cholesterol metabolic process], in Plasma (PMID 36999408)
- [Glyburide co-treated with Dimethyl Fumarate] inhibits the reaction [[Streptozocin co-treated with Dietary Fats] affects cholesterol metabolic process], in Plasma (PMID 36999408)
- Dimethyl Fumarate inhibits the reaction [[sodium aescinate affects cysteine metabolic process] which results in decreased abundance of Cysteine], in Kidney, Cell Line (PMID 38364601)
- Dimethyl Fumarate results in decreased glutathione biosynthetic process, in Dopaminergic Neurons, Cell Line (PMID 27277809)
- Dimethyl Fumarate inhibits the reaction [Carbon Tetrachloride results in increased glutathione metabolic process], in Liver (PMID 30703375)
- Dimethyl Fumarate inhibits the reaction [[Carbon Tetrachloride results in increased glutathione metabolic process] which results in decreased abundance of Glutathione], in Liver (PMID 30703375)
- Dimethyl Fumarate inhibits the reaction [[Matrines affects glutathione metabolic process] which results in decreased abundance of Glutathione], in Heart, Cells, Cultured (PMID 38723914)
- Dimethyl Fumarate inhibits the reaction [[sodium aescinate affects glutathione metabolic process] which results in decreased abundance of Glutathione], in Kidney, Cell Line (PMID 38364601)
- Dimethyl Fumarate inhibits the reaction [[Streptozocin co-treated with Dietary Fats] results in increased inflammatory response], in Liver (PMID 36999408)
- [Glyburide co-treated with Dimethyl Fumarate] inhibits the reaction [[Streptozocin co-treated with Dietary Fats] results in increased inflammatory response], in Liver (PMID 36999408)
- Dimethyl Fumarate inhibits the reaction [Propylthiouracil affects learning or memory] (PMID 35869475)
- Dimethyl Fumarate inhibits the reaction [Carbon Tetrachloride results in increased lipid oxidation], in Liver (PMID 30703375)
- Dimethyl Fumarate inhibits the reaction [[Carbon Tetrachloride results in increased lipid oxidation] which results in increased abundance of Malondialdehyde], in Liver (PMID 30703375)
- Dimethyl Fumarate inhibits the reaction [sodium aescinate results in increased membrane lipid catabolic process], in Kidney, Cell Line (PMID 38364601)
- Dimethyl Fumarate inhibits the reaction [sodium aescinate results in increased negative regulation of glutathione peroxidase activity], in Kidney, Cell Line (PMID 38364601)
- Dimethyl Fumarate inhibits the reaction [Matrines results in increased negative regulation of mitochondrial membrane potential], in Heart, Cells, Cultured (PMID 38723914)
- Dimethyl Fumarate inhibits the reaction [Carbon Tetrachloride results in increased negative regulation of superoxide dismutase activity], in Liver (PMID 30703375)
- Dimethyl Fumarate inhibits the reaction [Carbon Tetrachloride results in increased positive regulation of collagen biosynthetic process], in Liver (PMID 30703375)
- Dimethyl Fumarate inhibits the reaction [Carbon Tetrachloride results in increased positive regulation of hepatic stellate cell activation], in Liver (PMID 30703375)
- Dimethyl Fumarate inhibits the reaction [Carbon Tetrachloride results in increased positive regulation of I-kappaB kinase/NF-kappaB signaling], in Liver (PMID 30703375)
- Dimethyl Fumarate inhibits the reaction [Carbon Tetrachloride results in increased positive regulation of necrotic cell death], in Liver (PMID 30703375)
- Dimethyl Fumarate inhibits the reaction [Carbon Tetrachloride results in increased positive regulation of nitric oxide biosynthetic process], in Liver (PMID 30703375)
- Dimethyl Fumarate inhibits the reaction [1,3-dichloro-2-propanol results in increased positive regulation of reactive oxygen species biosynthetic process], in Kidney, Cell Line (PMID 36000575)
- Dimethyl Fumarate inhibits the reaction [[Matrines affects reactive oxygen species metabolic process] which results in increased abundance of Reactive Oxygen Species], in Heart, Cells, Cultured (PMID 38723914)
- Dimethyl Fumarate inhibits the reaction [[sodium aescinate affects reactive oxygen species metabolic process] which results in increased abundance of Reactive Oxygen Species], in Kidney, Cell Line (PMID 38364601)
- Dimethyl Fumarate inhibits the reaction [[[Streptozocin co-treated with Dietary Fats] affects triglyceride metabolic process] which results in increased abundance of Triglycerides], in Plasma (PMID 36999408)
- Dimethyl Fumarate inhibits the reaction [[[Streptozocin co-treated with Dietary Fats] affects triglyceride metabolic process] which results in increased abundance of Triglycerides], in Liver (PMID 36999408)
- [Glyburide co-treated with Dimethyl Fumarate] inhibits the reaction [[[Streptozocin co-treated with Dietary Fats] affects triglyceride metabolic process] which results in increased abundance of Triglycerides], in Plasma (PMID 36999408)
- [Glyburide co-treated with Dimethyl Fumarate] inhibits the reaction [[[Streptozocin co-treated with Dietary Fats] affects triglyceride metabolic process] which results in increased abundance of Triglycerides], in Liver (PMID 36999408)
